Organism: Erwinia tasmaniensis (strain DSM 17950 / CFBP 7177 / CIP 109463 / NCPPB 4357 / Et1/99)

Member: Cysteine desulfurase IscS, gene iscS (ETA_10200), UniProt B2VI32, EC 2.8.1.7
  (sulfur carrier)-H + L-cysteine = (sulfur carrier)-SH + L-alanine [RHEA:43892]
  Cofactors: pyridoxal 5'-phosphate
  Location: Cytoplasm
  Evidence for the pathway: by sequence model

Pathway: iron-sulfur cluster biosynthesis (cofactor biosynthesis) in Erwinia tasmaniensis (strain DSM 17950 / CFBP 7177 / CIP 109463 / NCPPB 4357 / Et1/99).
